Mercaptopurine Action Pathway
Source: PathBank, through Pathway Commons. Organism: Homo sapiens.
Genes (49): ADA, ADCY2, ADK, ADSL, ADSS1, ADSS2, AK1, AMPD1, AOX1, APRT, ATAD1, ATIC, DGUOK, ENTPD5, ENTPD8, GART, GDA, GMPR, GMPS, GNAS, GUCY1A2, GUCY1B1, GUK1, HPRT1, IMPDH1, ITPA, NME6, NT5C2, NUDT2, NUDT5, PAICS, PDE10A, PDE4D, PFAS, PNP, PPAT, PRKAR1A, PRKAR1B, PRKAR2A, PRKAR2B, PRPS1L1, RRM1, RRM2, SLC28A2, SLC28A3, SLC29A1, SLC29A2, TPMT, XDH
Small molecules (73): 10-formyltetrahydrofolic acid; 2',3'-cyclic GMP; 2'-deoxyadenosine; 2'-deoxyadenosine 5'-monophosphate; 2'-deoxyguanosine; 2'-deoxyguanosine 5'-monophosphate; 2'-deoxyinosine; 2-deoxy-D-ribofuranose 1-phosphate; 2-formamido-N(1)-(5-phospho-D-ribosyl)acetamidine; 3',5'-cyclic AMP; 5'-Phosphoribosyl-N-formylglycinamide; 5'-xanthylic acid; 5,6,7,8-tetrahydrofolic acid; 5-O-phosphono-alpha-D-ribofuranosyl diphosphate; 5-amino-1-(5-phospho-D-ribosyl)imidazole; 5-amino-1-(5-phospho-D-ribosyl)imidazole-4-carboxylic acid; 5-aminoimidazole-4-carboxamide; 5-formamido-1-(5-phospho-D-ribosyl)imidazole-4-carboxamide; 5-phospho-beta-D-ribosylamine; 6-Methylthiopurine 5'-monophosphate ribonucleotide; 6-Thioguanosine monophosphate; 6-Thiourate; 6-methylthioinosine; 6-methylthiopurine; 7,9-dihydro-1H-purine-2,6,8(3H)-trione; 8-Hydroxythioguanine; 9-(5-phosphoribofuranosyl)-6-mercaptopurine; 9H-xanthine; ADP; ADP-D-ribose; AICA ribonucleotide; ATP; D-ribofuranose 5-phosphate; GDP; GTP; IDP; IMP; ITP; L-aspartic acid; L-glutamic acid; L-glutamine; N(1)-(5-phospho-D-ribosyl)glycinamide; N(6)-(1,2-dicarboxyethyl)-AMP; P(1),P(4)-bis(5'-guanosyl) tetraphosphate; S-adenosyl-L-homocysteine; S-adenosyl-L-methionine; SAICAR; Thioxanthine monophosphate; adenine; adenosine; adenosine 5'-monophosphate; alpha-D-ribose 1-phosphate; ammonia; carbon dioxide; dADP; dATP; dGDP; dGTP; diphosphate(4-); fumaric acid; glycine; guanine; guanosine; guanosine 5'-monophosphate; hydrogen peroxide; hypoxanthine; inosine; phosphate(3-); phosphoric acid; purine-6-thiol; sodium(1+); water; xanthosine
These relations were computed from reaction records, so a cited paper may support only one of the underlying steps.

Binary relations derived from the pathway's reactions:
ADCY2 changes the state of PRKAR1A, PRKAR1B, PRKAR2A, PRKAR2B [PMID 1677768, 2001286, 2114169, 3104109, 6328915, 7589461 and 23 more].
GNAS changes the state of PRKAR1A, PRKAR1B [PMID 1677768, 2001286, 2114169, 3104109, 6328915, 7589461 and 26 more]; PRKAR2A, PRKAR2B [PMID 1677768, 2001286, 2114169, 3104109, 6328915, 7589461 and 23 more].
ADA catalyses a step that precedes the step catalysed by AMPD1, GMPS, NT5C2; GMPR [PMID 6947796, 12381379]; PNP [PMID 114517, 1384322, 2104852, 3029074, 3182793, 6087295 and 7 more].
Each of ADCY2, GNAS catalyses a step that precedes the step catalysed by PDE4D [PMID 1677768, 2001286, 2114169, 3104109, 6328915, 7589461 and 28 more].
ADSL catalyses a step that precedes the step catalysed by ADSS1, ADSS2, APRT, PAICS, PRPS1L1; AK1 [PMID 1302001, 2004782, 16973378]; AMPD1 [PMID 1302001, 1400401, 1429593, 2004782, 2345176, 8366112 and 3 more]; ATIC [PMID 1302001, 2004782, 8366112, 8567683, 9378707, 10958654 and 5 more].
ADSS1 catalyses a step that precedes the step catalysed by ADSL [PMID 1592113, 8366112, 10958654, 15786719, 16973378]; AMPD1, ATIC, GMPR, HPRT1, IMPDH1, NT5C2, PAICS.
ADSS2 catalyses a step that precedes the step catalysed by ADSL [PMID 1302001, 1592113, 2004782, 2004783, 8366112, 10958654 and 2 more]; AMPD1, ATIC, GMPR, HPRT1, IMPDH1, NT5C2, PAICS.
AK1 catalyses a step that precedes the step catalysed by GUK1, NME6; NT5C2 [PMID 11133996].
AMPD1 catalyses a step that precedes the step catalysed by ADA, ADSL, AK1, APRT, GMPR, GMPS, HPRT1, PRPS1L1; ADSS1 [PMID 1429593, 1592113, 9857047, 15786719]; ADSS2 [PMID 1400401, 1429593, 1592113, 2004783, 2345176, 9857047 and 1 more]; ATIC [PMID 1400401, 2345176, 9378707, 11948179, 14966129]; IMPDH1 [PMID 1400401, 1429593, 2345176, 2902093, 7763314, 7903306 and 2 more]; NT5C2 [PMID 1383219, 1400401, 1429593, 2159925, 2345176, 2549385 and 7 more].
APRT catalyses a step that precedes the step catalysed by ADSL, ATIC, GDA, GMPR, GUK1, HPRT1, PNP, PPAT, PRPS1L1; AK1 [PMID 7056730, 14674717, 15196008]; AMPD1 [PMID 457664, 1400401, 1429593, 2345176, 7056730, 9857047 and 3 more]; NT5C2 [PMID 7056730, 11133996, 14674717, 15196008].
ATIC catalyses a step that precedes the step catalysed by ADSL, AMPD1, APRT, GART, HPRT1; ADSS1 [PMID 1592113, 8567683, 11096114, 11948179, 15786719, 18388293]; ADSS2 [PMID 1592113, 2004783, 8567683, 9378707, 11096114, 11948179 and 3 more]; GMPR [PMID 11948179]; IMPDH1 [PMID 2902093, 7763314, 7903306, 8567683, 9378707, 11096114 and 4 more]; NT5C2 [PMID 1383219, 2159925, 2549385, 2848805, 8567683, 9378707 and 9 more].
ENTPD8 catalyses a step that precedes the step catalysed by ADSS1, ADSS2, AMPD1, ATIC, GMPR, HPRT1, IMPDH1, NT5C2.
GART catalyses a step that precedes the step catalysed by ATIC; PFAS [PMID 2147474, 8110788, 11381136, 12450384, 18388293].
GDA catalyses a step that precedes the step catalysed by ADA, AMPD1, GMPS, HPRT1; GMPR [PMID 2372926, 3966794, 10075721, 20023034]; PNP [PMID 6087295, 9305963, 10075721].
GMPR catalyses a step that precedes the step catalysed by ADA, AMPD1, APRT, GMPS, HPRT1; ADSS1 [PMID 218932, 1592113, 12009299, 15786719, 16359702]; ADSS2 [PMID 218932, 1592113, 8188226, 12009299, 15786719, 16359702]; ATIC [PMID 8188226, 9378707, 11948179, 12009299, 14966129]; GUK1 [PMID 8663313]; IMPDH1 [PMID 218932, 7903306, 8188226, 12009299, 16359702, 16464785]; NT5C2 [PMID 218932, 1383219, 2159925, 2549385, 2848805, 8188226 and 7 more].
GMPS catalyses a step that precedes the step catalysed by ADSL, APRT, HPRT1, PPAT, PRPS1L1, TPMT; AK1 [PMID 8089153]; AMPD1 [PMID 1400401, 1429593, 2345176, 7706277, 8089153, 9857047 and 1 more]; GMPR [PMID 218932, 7706277, 8089153, 8188226, 12009299, 16359702]; GUK1 [PMID 197968, 211390, 8089153, 8663313, 17277075, 23816837]; NT5C2 [PMID 8089153, 8450671, 10766785, 11133996].
Each of GUCY1A2, GUCY1B1 catalyses a step that precedes the step catalysed by PDE10A [PMID 1352257, 1356371, 7601467, 7761400, 7777544, 7954658 and 31 more].
GUK1 catalyses a step that precedes the step catalysed by APRT, HPRT1; GMPR [PMID 8188226, 12009299]; NME6 [PMID 8663313]; NT5C2 [PMID 8450671, 10899995].
HPRT1 catalyses a step that precedes the step catalysed by ADSS1 [PMID 6093778, 9132023, 15786719]; ADSS2 [PMID 1592113, 2004783, 3008106, 6093778, 6853490, 9132023]; AMPD1, APRT, GDA, GMPS, PNP, PPAT, PRPS1L1; ATIC [PMID 3008106, 6853490, 9378707, 11948179, 14966129]; GMPR [PMID 3008106, 6093778, 6853490, 8188226, 9132023, 12009299]; GUK1 [PMID 3008106, 6853490, 8663313, 9132023]; IMPDH1 [PMID 942489, 2902093, 3008106, 5767308, 6093778, 6853490 and 3 more]; NT5C2 [PMID 3008106, 6093778, 6853490, 8450671, 9132023, 10766785 and 1 more]; TPMT [PMID 657528, 5767308, 7682415, 9132023, 23811272].
IMPDH1 catalyses a step that precedes the step catalysed by GMPS [PMID 942489, 2902093, 7706277, 7763314, 7903306, 8089153 and 2 more]; HPRT1; NT5C2 [PMID 2848805, 2902093, 7763314, 15699053, 16464785].
ITPA catalyses a step that precedes the step catalysed by ADSS1, ADSS2 [PMID 1592113, 11278832, 15786719, 20081199]; AMPD1, APRT, GMPR, GUK1, HPRT1; ATIC [PMID 9378707, 11278832, 11948179, 14966129]; IMPDH1 [PMID 7903306, 11278832, 16464785, 20081199]; NT5C2 [PMID 1383219, 2159925, 2549385, 2848805, 11133996, 11278832 and 8 more].
NME6 catalyses a step that precedes the step catalysed by ADCY2, AK1, GNAS, GUK1, PRPS1L1; ENTPD8 [PMID 31912, 237878, 1968061, 3511062, 4380255, 8981046 and 3 more]; GUCY1A2, GUCY1B1 [PMID 1352257, 7601467, 7761400, 7777544, 7954658, 8838319 and 8 more]; ITPA [PMID 7050910, 10727395, 11278832].
NT5C2 catalyses a step that precedes the step catalysed by ADA [PMID 280136, 2159925, 6947796, 8450671, 11133996, 12381379 and 2 more]; AK1, GUK1; PNP [PMID 114517, 2159925, 2737800, 2848805, 6087295, 8450671 and 8 more].
NUDT2 catalyses a step that precedes the step catalysed by APRT, GMPR, HPRT1; GUK1 [PMID 8663313]; NT5C2 [PMID 7767787, 9479504, 10766785, 11133996].
NUDT5 catalyses a step that precedes the step catalysed by ADSL, APRT; AK1 [PMID 10567213, 10722730, 12717453]; AMPD1 [PMID 1400401, 1429593, 2345176, 9857047, 10567213, 10722730 and 5 more]; PRPS1L1 [PMID 4328836, 17052728, 18462755, 21389046, 25692488, 27257257].
PAICS catalyses a step that precedes the step catalysed by ADSL [PMID 1302001, 2004782, 2183217, 2253271, 8366112, 10958654 and 3 more]; ADSS1; ADSS2 [PMID 1592113].
PDE10A catalyses a step that precedes the step catalysed by APRT, HPRT1; GMPR [PMID 218932, 8188226, 8557689, 8786098, 8884271, 9210593 and 16 more]; GUK1 [PMID 8663313, 8786098, 8884271, 9210593, 9419816, 9624146 and 11 more]; NT5C2 [PMID 8450671, 8786098, 8884271, 9210593, 9419816, 9624146 and 21 more].
PDE4D catalyses a step that precedes the step catalysed by ADSL, APRT, PRPS1L1; AK1 [PMID 8884271, 9210593, 9419816, 10725373, 10872825, 10906126 and 13 more]; AMPD1 [PMID 1400401, 1429593, 2345176, 8562305, 8884271, 9102399 and 26 more].
PFAS catalyses a step that precedes the step catalysed by PPAT.
PNP catalyses a step that precedes the step catalysed by ADA [PMID 6087295, 9305963, 12381379, 15016824]; APRT [PMID 6087295, 9305963, 14674717, 15196008]; GDA [PMID 114517, 2104852, 2372926, 3029074, 3966794, 6087295 and 5 more]; HPRT1 [PMID 114517, 3008106, 6087295, 6093778, 6853490, 9132023 and 3 more]; NT5C2.
PPAT catalyses a step that precedes the step catalysed by APRT, GMPS, HPRT1, PFAS, PRPS1L1; GART [PMID 762062, 2147474, 2183217, 4348202, 4726295, 8106516 and 3 more].
PRPS1L1 catalyses a step that precedes the step catalysed by ADCY2, ADSL, AK1, GNAS; AMPD1 [PMID 1429593, 4328836, 9857047]; APRT [PMID 457664, 865583, 1746557, 3343350, 4328836, 7056730 and 3 more]; HPRT1 [PMID 1282899, 2738157, 4328836, 5767308, 6093778, 6300847 and 3 more]; PPAT [PMID 762062, 4328836, 4348202, 4726295, 8106516, 8380692 and 1 more].
TPMT catalyses a step that precedes the step catalysed by ADK.
5'-Phosphoribosyl-N-formylglycinamide is consumed under control of PFAS.
water is consumed under control of ATAD1, ENTPD8; ENTPD5 [PMID 8955160, 9676430]; ITPA [PMID 10727395].
Each of S-adenosyl-L-methionine, 6-Thioguanosine monophosphate is consumed under control of TPMT.
ATP is consumed under control of ADCY2 [PMID 7814360, 12834807, 14734786]; ATAD1, GNAS, NME6, PRPS1L1.
Each of glycine, N(1)-(5-phospho-D-ribosyl)glycinamide, 2-formamido-N(1)-(5-phospho-D-ribosyl)acetamidine is consumed under control of GART.
10-formyltetrahydrofolic acid is consumed under control of ATIC, GART.
5'-xanthylic acid is consumed under control of GMPS, HPRT1, NT5C2.
P(1),P(4)-bis(5'-guanosyl) tetraphosphate is consumed under control of NUDT2 [PMID 7487923, 15596429].
N(6)-(1,2-dicarboxyethyl)-AMP is consumed under control of ADSL, ADSS1, ADSS2.
GTP is consumed under control of ENTPD8, GUCY1A2, ITPA, NME6; GUCY1B1 [PMID 22171090].
L-glutamic acid is consumed under control of PPAT.
adenosine 5'-monophosphate is consumed under control of ADSL, AK1, APRT, ENTPD5, PRPS1L1; AMPD1 [PMID 1400401, 2345176].
ITP is consumed under control of ENTPD8, ITPA, NME6.
ammonia is consumed under control of ADA, AMPD1, GMPR, GMPS.
dADP is consumed under control of AK1, ENTPD5, NME6, RRM1, RRM2.
2'-deoxyguanosine 5'-monophosphate is consumed under control of DGUOK, GUK1, NT5C2.
guanine is consumed under control of APRT; GDA [PMID 2372926, 3966794, 10075721, 19470646]; HPRT1 [PMID 1282899, 2738157, 3008106, 6300847, 6853490, 9132023 and 2 more]; PNP [PMID 6087295, 9305963].
dATP is consumed under control of NME6.
Each of alpha-D-ribose 1-phosphate, 2-deoxy-D-ribofuranose 1-phosphate is consumed under control of PNP.
adenosine is consumed under control of ADA [PMID 2166947, 2783588, 3182793, 6947796, 12381379, 15016824 and 2 more]; PNP [PMID 6087295, 9305963].
adenine is consumed under control of APRT [PMID 457664, 865583, 1746557, 3343350, 7056730, 7915931 and 4 more]; PNP [PMID 6087295, 9305963].
guanosine is consumed under control of PNP [PMID 114517, 1384322, 2104852, 3029074, 6087295, 6771276 and 1 more].
ADP is consumed under control of ENTPD5 [PMID 8955160, 9676430]; GUK1, NME6.
ADP-D-ribose is consumed under control of NUDT5.
L-aspartic acid is consumed under control of ADSS1, ADSS2, PAICS.
5-O-phosphono-alpha-D-ribofuranosyl diphosphate is consumed under control of APRT, HPRT1, PPAT, PRPS1L1.
Thioxanthine monophosphate is consumed under control of GMPS.
2'-deoxyguanosine is consumed under control of DGUOK [PMID 2845866, 6295492, 8692979, 11427893]; NT5C2; PNP [PMID 1384322, 2104852, 3029074, 6087295, 6771276, 9305963 and 1 more].
IMP is consumed under control of ADSS1, ADSS2, AMPD1, ATIC, GMPR, HPRT1, IMPDH1, NT5C2.
2'-deoxyadenosine is consumed under control of ADA [PMID 2166947, 2783588, 3182793, 6947796, 12381379, 15016824]; NT5C2; PNP [PMID 6087295, 9305963].
guanosine 5'-monophosphate is consumed under control of APRT, GMPR, GUK1, HPRT1, NT5C2.
hypoxanthine is consumed under control of HPRT1 [PMID 1282899, 2738157, 3008106, 6093778, 6300847, 6853490 and 3 more]; PNP [PMID 6087295, 9305963, 14706628]; XDH [PMID 2610112, 7929072, 8670112, 17301077, 18538891, 18538892 and 1 more].
3',5'-cyclic AMP is consumed under control of PDE4D.
GDP is consumed under control of ENTPD5, GUK1, NME6.
inosine is consumed under control of PNP [PMID 114517, 1384322, 2104852, 3029074, 6087295, 6771276 and 2 more].
9H-xanthine is consumed under control of HPRT1; PNP [PMID 6087295, 9305963]; XDH [PMID 6094556, 8670112, 12637268, 17301077, 23203137].
2'-deoxyadenosine 5'-monophosphate is consumed under control of AK1, NT5C2.
IDP is consumed under control of ENTPD8, NME6.
fumaric acid is consumed under control of ADSL.
L-glutamine is consumed under control of GMPS, PFAS; PPAT [PMID 8106516, 8380692, 9108165].
xanthosine is consumed under control of PNP [PMID 6087295, 9305963, 12180982].
SAICAR is consumed under control of ADSL, PAICS.
phosphate(3-) is consumed under control of ENTPD5.
Each of 5-formamido-1-(5-phospho-D-ribosyl)imidazole-4-carboxamide, 5,6,7,8-tetrahydrofolic acid is consumed under control of ATIC.
AICA ribonucleotide is consumed under control of ADSL, APRT, ATIC.
5-aminoimidazole-4-carboxamide is consumed under control of APRT.
purine-6-thiol is consumed under control of AOX1, HPRT1, XDH; TPMT [PMID 8316220, 8561894, 9177237, 10331075, 13981612, 15788214 and 3 more].
9-(5-phosphoribofuranosyl)-6-mercaptopurine is consumed under control of IMPDH1, TPMT.
2',3'-cyclic GMP is consumed under control of PDE10A.
Each of 5-amino-1-(5-phospho-D-ribosyl)imidazole-4-carboxylic acid, 5-amino-1-(5-phospho-D-ribosyl)imidazole is consumed under control of PAICS.
dGDP is consumed under control of GUK1, NME6, RRM1, RRM2.
2'-deoxyinosine is consumed under control of ADA; PNP [PMID 1384322, 2104852, 3029074, 6087295, 6771276, 9305963 and 2 more].
5-phospho-beta-D-ribosylamine is consumed under control of GART, PPAT.
Each of 6-methylthioinosine, 6-Methylthiopurine 5'-monophosphate ribonucleotide is consumed under control of ADK.
D-ribofuranose 5-phosphate is consumed under control of PRPS1L1.
5'-Phosphoribosyl-N-formylglycinamide is used to produce 2-formamido-N(1)-(5-phospho-D-ribosyl)acetamidine, L-glutamic acid.
water is used to produce adenosine 5'-monophosphate [PMID 8955160, 9676430]; ADP, GDP, guanosine 5'-monophosphate, phosphate(3-), phosphoric acid.
S-adenosyl-L-methionine is used to produce S-adenosyl-L-homocysteine [PMID 1528988, 1594447, 1847521, 1965190, 2001229, 2403362 and 29 more]; 6-Methylthiopurine 5'-monophosphate ribonucleotide, 6-methylthioinosine, 6-methylthiopurine.
ATP is used to produce 5-O-phosphono-alpha-D-ribofuranosyl diphosphate, ADP, GTP, adenosine 5'-monophosphate, diphosphate(4-), phosphoric acid; 3',5'-cyclic AMP [PMID 6285339, 7814360, 12724328, 12834807, 14734786, 15521361].
glycine is used to produce N(1)-(5-phospho-D-ribosyl)glycinamide.
10-formyltetrahydrofolic acid is used to produce 5'-Phosphoribosyl-N-formylglycinamide, 5,6,7,8-tetrahydrofolic acid, 5-formamido-1-(5-phospho-D-ribosyl)imidazole-4-carboxamide.
5'-xanthylic acid is used to produce 5-O-phosphono-alpha-D-ribofuranosyl diphosphate, 9H-xanthine, adenosine 5'-monophosphate, guanosine 5'-monophosphate, xanthosine.
Each of P(1),P(4)-bis(5'-guanosyl) tetraphosphate, 2',3'-cyclic GMP is used to produce guanosine 5'-monophosphate.
N(6)-(1,2-dicarboxyethyl)-AMP is used to produce IMP, L-aspartic acid, adenosine 5'-monophosphate, fumaric acid.
GTP is used to produce 2',3'-cyclic GMP, ATP, guanosine 5'-monophosphate, phosphate(3-); GDP [PMID 8774883, 11604548, 15780592, 17097148, 17604717, 18466115 and 2 more].
L-glutamic acid is used to produce 5-O-phosphono-alpha-D-ribofuranosyl diphosphate, L-glutamine.
adenosine 5'-monophosphate is used to produce 5-O-phosphono-alpha-D-ribofuranosyl diphosphate, ATP, D-ribofuranose 5-phosphate, IMP, N(6)-(1,2-dicarboxyethyl)-AMP, ammonia, water; adenine [PMID 692402, 6778226]; ADP [PMID 195572, 8843353, 9434148, 11485571].
ITP is used to produce ATP, IDP, IMP.
ammonia is used to produce 2'-deoxyadenosine, adenosine 5'-monophosphate, guanosine 5'-monophosphate.
dADP is used to produce 2'-deoxyadenosine 5'-monophosphate, ATP, dATP.
2'-deoxyguanosine 5'-monophosphate is used to produce 2'-deoxyguanosine, ATP, dGDP.
guanine is used to produce ammonia, guanosine 5'-monophosphate; 2'-deoxyguanosine, guanosine [PMID 2104852, 3029074, 6087295, 6771276, 9305963]; 9H-xanthine [PMID 10075721, 19470646].
dATP is used to produce ATP, dADP.
alpha-D-ribose 1-phosphate is used to produce adenosine, guanosine, inosine, xanthosine.
adenosine is used to produce ammonia [PMID 15926889, 20147294]; alpha-D-ribose 1-phosphate; adenine [PMID 6087295, 9305963]; inosine [PMID 3182793, 12381379, 15016824, 15926889, 20147294].
adenine is used to produce adenosine 5'-monophosphate [PMID 692402, 6778226, 14674717, 15196008]; 2'-deoxyadenosine, adenosine [PMID 6087295, 9305963].
guanosine is used to produce guanine [PMID 2104852, 3029074, 6087295, 6771276, 9305963]; alpha-D-ribose 1-phosphate.
ADP is used to produce ATP, guanosine 5'-monophosphate; adenosine 5'-monophosphate [PMID 195572, 8843353, 8955160, 9434148, 9676430, 11278936 and 1 more].
ADP-D-ribose is used to produce D-ribofuranose 5-phosphate, adenosine 5'-monophosphate.
Each of L-aspartic acid, fumaric acid is used to produce N(6)-(1,2-dicarboxyethyl)-AMP, SAICAR.
5-O-phosphono-alpha-D-ribofuranosyl diphosphate is used to produce 5'-xanthylic acid, 5-phospho-beta-D-ribosylamine, 9-(5-phosphoribofuranosyl)-6-mercaptopurine, AICA ribonucleotide, ATP, D-ribofuranose 5-phosphate, IMP, L-glutamic acid, adenosine 5'-monophosphate, guanosine 5'-monophosphate.
Thioxanthine monophosphate is used to produce 6-Thioguanosine monophosphate, adenosine 5'-monophosphate.
2'-deoxyguanosine is used to produce 2'-deoxyguanosine 5'-monophosphate, 2-deoxy-D-ribofuranose 1-phosphate; guanine [PMID 2104852, 3029074, 6087295, 6771276, 9305963].
IMP is used to produce 5'-xanthylic acid, 5-O-phosphono-alpha-D-ribofuranosyl diphosphate, 5-formamido-1-(5-phospho-D-ribosyl)imidazole-4-carboxamide, N(6)-(1,2-dicarboxyethyl)-AMP, adenosine 5'-monophosphate, guanosine 5'-monophosphate, hypoxanthine, inosine.
2'-deoxyadenosine is used to produce 2'-deoxyadenosine 5'-monophosphate, 2-deoxy-D-ribofuranose 1-phosphate, ammonia; adenine [PMID 6087295, 9305963]; 2'-deoxyinosine [PMID 3182793, 12381379, 15016824].
guanosine 5'-monophosphate is used to produce 5-O-phosphono-alpha-D-ribofuranosyl diphosphate, ADP, GDP, IMP, ammonia, guanine, guanosine.
hypoxanthine is used to produce hydrogen peroxide [PMID 1643670, 3010873, 8343533, 8670112, 11993848, 17301077 and 3 more]; IMP; 2'-deoxyinosine, inosine [PMID 2104852, 3029074, 6087295, 6771276, 9305963, 14706628]; 9H-xanthine [PMID 1643670, 2713424, 3010873, 8248161, 8343533, 8670112 and 5 more].
3',5'-cyclic AMP is used to produce adenosine 5'-monophosphate.
GDP is used to produce ADP, ATP, guanosine 5'-monophosphate; GTP [PMID 9853756, 11752597, 17084085].
inosine is used to produce alpha-D-ribose 1-phosphate; hypoxanthine [PMID 2104852, 3029074, 6087295, 6771276, 9305963, 14706628].
9H-xanthine is used to produce 5'-xanthylic acid; 7,9-dihydro-1H-purine-2,6,8(3H)-trione [PMID 1643670, 8343533, 8670112, 11246119, 12632927, 12637268 and 5 more]; xanthosine [PMID 6087295, 9305963].
2'-deoxyadenosine 5'-monophosphate is used to produce 2'-deoxyadenosine, dADP.
IDP is used to produce IMP, ITP.
L-glutamine is used to produce 2-formamido-N(1)-(5-phospho-D-ribosyl)acetamidine, 5-phospho-beta-D-ribosylamine, 6-Thioguanosine monophosphate, L-glutamic acid; adenosine 5'-monophosphate [PMID 911815, 1874447, 1998498, 2176490, 2564390, 2785919 and 25 more].
xanthosine is used to produce alpha-D-ribose 1-phosphate; 9H-xanthine [PMID 6087295, 9305963].
SAICAR is used to produce 5-amino-1-(5-phospho-D-ribosyl)imidazole-4-carboxylic acid, AICA ribonucleotide, ATP, L-aspartic acid, fumaric acid.
N(1)-(5-phospho-D-ribosyl)glycinamide is used to produce 5'-Phosphoribosyl-N-formylglycinamide, 5,6,7,8-tetrahydrofolic acid.
phosphate(3-) is used to produce dATP.
5-formamido-1-(5-phospho-D-ribosyl)imidazole-4-carboxamide is used to produce 10-formyltetrahydrofolic acid, AICA ribonucleotide, IMP.
AICA ribonucleotide is used to produce 5,6,7,8-tetrahydrofolic acid, 5-O-phosphono-alpha-D-ribofuranosyl diphosphate, 5-aminoimidazole-4-carboxamide, 5-formamido-1-(5-phospho-D-ribosyl)imidazole-4-carboxamide, SAICAR.
2-formamido-N(1)-(5-phospho-D-ribosyl)acetamidine is used to produce 5-amino-1-(5-phospho-D-ribosyl)imidazole.
5-aminoimidazole-4-carboxamide is used to produce AICA ribonucleotide.
5,6,7,8-tetrahydrofolic acid is used to produce 10-formyltetrahydrofolic acid, AICA ribonucleotide.
purine-6-thiol is used to produce 6-Thiourate, 8-Hydroxythioguanine, 9-(5-phosphoribofuranosyl)-6-mercaptopurine, S-adenosyl-L-homocysteine; 6-methylthiopurine [PMID 10331075, 13981612, 15788214, 16267626, 24734162].
9-(5-phosphoribofuranosyl)-6-mercaptopurine is used to produce 6-Methylthiopurine 5'-monophosphate ribonucleotide, S-adenosyl-L-homocysteine, Thioxanthine monophosphate.
5-amino-1-(5-phospho-D-ribosyl)imidazole-4-carboxylic acid is used to produce 5-amino-1-(5-phospho-D-ribosyl)imidazole, SAICAR.
2-deoxy-D-ribofuranose 1-phosphate is used to produce 2'-deoxyadenosine, 2'-deoxyguanosine, 2'-deoxyinosine.
5-amino-1-(5-phospho-D-ribosyl)imidazole is used to produce 5-amino-1-(5-phospho-D-ribosyl)imidazole-4-carboxylic acid.
dGDP is used to produce 2'-deoxyguanosine 5'-monophosphate, ATP, dGTP.
2'-deoxyinosine is used to produce 2'-deoxyadenosine, 2-deoxy-D-ribofuranose 1-phosphate; hypoxanthine [PMID 2104852, 3029074, 6087295, 6771276, 9305963, 14706628].
5-phospho-beta-D-ribosylamine is used to produce 5-O-phosphono-alpha-D-ribofuranosyl diphosphate, L-glutamine, N(1)-(5-phospho-D-ribosyl)glycinamide.
6-methylthioinosine is used to produce 6-Methylthiopurine 5'-monophosphate ribonucleotide, ATP.
D-ribofuranose 5-phosphate is used to produce 5-O-phosphono-alpha-D-ribofuranosyl diphosphate, adenosine 5'-monophosphate.
6-Methylthiopurine 5'-monophosphate ribonucleotide is used to produce 6-methylthioinosine.
6-Thioguanosine monophosphate is used to produce S-adenosyl-L-homocysteine.
ADA controls production of 2'-deoxyadenosine, ammonia; inosine [PMID 3182793, 6947796, 12381379, 15016824, 16221767]; 2'-deoxyinosine [PMID 3182793, 6947796, 12381379, 15016824].
ADCY2 controls production of 3',5'-cyclic AMP [PMID 7814360, 12834807, 14734786]; diphosphate(4-).
ADK controls production of 6-Methylthiopurine 5'-monophosphate ribonucleotide, 6-methylthioinosine.
ADSL controls production of AICA ribonucleotide, N(6)-(1,2-dicarboxyethyl)-AMP, SAICAR, fumaric acid; adenosine 5'-monophosphate [PMID 1302001, 2004782].
Each of ADSS1, ADSS2 controls production of IMP, L-aspartic acid, N(6)-(1,2-dicarboxyethyl)-AMP.
AK1 controls production of 2'-deoxyadenosine 5'-monophosphate, ADP, dADP.
AMPD1 controls production of IMP, adenosine 5'-monophosphate, ammonia.
AOX1 controls production of 8-Hydroxythioguanine.
APRT controls production of adenosine 5'-monophosphate [PMID 14674717, 15196008]; 5-O-phosphono-alpha-D-ribofuranosyl diphosphate, 5-aminoimidazole-4-carboxamide, AICA ribonucleotide, adenine, guanine, guanosine 5'-monophosphate.
ATAD1 controls production of ADP, phosphoric acid.
ATIC controls production of 10-formyltetrahydrofolic acid, 5,6,7,8-tetrahydrofolic acid, 5-formamido-1-(5-phospho-D-ribosyl)imidazole-4-carboxamide, AICA ribonucleotide, IMP.
DGUOK controls production of 2'-deoxyguanosine, 2'-deoxyguanosine 5'-monophosphate.
ENTPD5 controls production of ADP, dATP, guanosine 5'-monophosphate, water; adenosine 5'-monophosphate [PMID 8955160, 9676430].
ENTPD8 controls production of GDP, IDP, IMP, phosphate(3-).
GART controls production of 5'-Phosphoribosyl-N-formylglycinamide, 5,6,7,8-tetrahydrofolic acid, 5-amino-1-(5-phospho-D-ribosyl)imidazole, N(1)-(5-phospho-D-ribosyl)glycinamide.
GDA controls production of ammonia; 9H-xanthine [PMID 2372926, 3966794, 10075721, 19470646].
GMPR controls production of IMP, ammonia, guanosine 5'-monophosphate.
GMPS controls production of adenosine 5'-monophosphate [PMID 4073493]; 6-Thioguanosine monophosphate, guanosine 5'-monophosphate.
GNAS controls production of 3',5'-cyclic AMP [PMID 11895442, 12724320, 15598656]; diphosphate(4-).
Each of GUCY1A2, GUCY1B1 controls production of 2',3'-cyclic GMP.
GUK1 controls production of 2'-deoxyguanosine 5'-monophosphate, ADP, GDP, dGDP, guanosine 5'-monophosphate.
HPRT1 controls production of 5'-xanthylic acid, 5-O-phosphono-alpha-D-ribofuranosyl diphosphate, 9-(5-phosphoribofuranosyl)-6-mercaptopurine, 9H-xanthine, IMP, guanine, guanosine 5'-monophosphate, hypoxanthine.
IMPDH1 controls production of 5'-xanthylic acid, Thioxanthine monophosphate.
ITPA controls production of IMP, guanosine 5'-monophosphate.
NME6 controls production of ADP, ATP, GDP, GTP, IDP, ITP, dADP, dATP, dGTP.
NT5C2 controls production of 2'-deoxyadenosine 5'-monophosphate, 2'-deoxyguanosine 5'-monophosphate; guanosine [PMID 2157703, 2848805, 8450671, 10681516, 10766785, 11083867 and 2 more]; 2'-deoxyguanosine [PMID 2157703, 2848805, 10681516, 10766785, 10899995, 11083867 and 2 more]; 2'-deoxyadenosine [PMID 8450671]; inosine [PMID 1383219, 2157703, 2159925, 2549385, 2848805, 10681516 and 7 more]; xanthosine [PMID 2848805, 15699053].
Each of NUDT2, PDE10A controls production of guanosine 5'-monophosphate.
NUDT5 controls production of adenosine 5'-monophosphate [PMID 10567213, 10722730, 12717453]; D-ribofuranose 5-phosphate.
PAICS controls production of 5-amino-1-(5-phospho-D-ribosyl)imidazole, 5-amino-1-(5-phospho-D-ribosyl)imidazole-4-carboxylic acid, L-aspartic acid, SAICAR.
PDE4D controls production of adenosine 5'-monophosphate [PMID 8884271, 9210593, 9419816, 10725373, 10872825, 10906126 and 13 more].
PFAS controls production of 2-formamido-N(1)-(5-phospho-D-ribosyl)acetamidine, L-glutamic acid.
PNP controls production of guanine [PMID 114517, 2104852, 3029074, 6087295, 6771276, 9305963 and 1 more]; 2-deoxy-D-ribofuranose 1-phosphate, alpha-D-ribose 1-phosphate; 2'-deoxyadenosine, 2'-deoxyguanosine, adenine, adenosine, guanosine, xanthosine [PMID 6087295, 9305963]; hypoxanthine [PMID 114517, 2104852, 3029074, 6087295, 6771276, 9305963 and 2 more]; 2'-deoxyinosine, inosine [PMID 6087295, 9305963, 14706628]; 9H-xanthine [PMID 6087295, 9305963, 12180982].
PPAT controls production of 5-O-phosphono-alpha-D-ribofuranosyl diphosphate, 5-phospho-beta-D-ribosylamine, L-glutamic acid, L-glutamine.
PRPS1L1 controls production of 5-O-phosphono-alpha-D-ribofuranosyl diphosphate, ATP, D-ribofuranose 5-phosphate, adenosine 5'-monophosphate.
Each of RRM1, RRM2 controls production of dADP, dGDP.
TPMT controls production of 6-Methylthiopurine 5'-monophosphate ribonucleotide, 6-methylthioinosine, S-adenosyl-L-homocysteine; 6-methylthiopurine [PMID 657528, 2585022, 2758725, 4304985, 10331075, 11479220 and 8 more].
XDH controls production of hydrogen peroxide [PMID 6094556, 8670112, 12637268, 17301077, 18538891, 18538892 and 1 more]; 9H-xanthine [PMID 2610112, 8670112, 17301077, 18538891, 18538892, 23203137]; 7,9-dihydro-1H-purine-2,6,8(3H)-trione [PMID 6094556, 8670112, 9091892, 12637268, 17301077, 19158351 and 2 more]; 6-Thiourate [PMID 8670112, 17301077, 24824603, 33929082].
Each of 5'-Phosphoribosyl-N-formylglycinamide, Thioxanthine monophosphate reacts with L-glutamine.
water reacts with ADP, ATP, GDP, GTP.
S-adenosyl-L-methionine reacts with 6-Thioguanosine monophosphate, 9-(5-phosphoribofuranosyl)-6-mercaptopurine, purine-6-thiol.
ATP reacts with D-ribofuranose 5-phosphate, GDP.
glycine reacts with 5-phospho-beta-D-ribosylamine.
10-formyltetrahydrofolic acid reacts with AICA ribonucleotide, N(1)-(5-phospho-D-ribosyl)glycinamide.
5'-xanthylic acid reacts with ammonia, diphosphate(4-).
Each of N(6)-(1,2-dicarboxyethyl)-AMP, adenosine, guanosine, 2'-deoxyguanosine, inosine, xanthosine reacts with phosphate(3-).
Each of GTP, ITP, 2'-deoxyguanosine 5'-monophosphate, dATP reacts with ADP.
L-glutamic acid reacts with 5-phospho-beta-D-ribosylamine, diphosphate(4-).
adenosine 5'-monophosphate reacts with 5-O-phosphono-alpha-D-ribofuranosyl diphosphate, diphosphate(4-), fumaric acid, phosphoric acid.
ammonia reacts with 2'-deoxyinosine, IMP.
dADP reacts with ADP, phosphate(3-).
guanine reacts with 2-deoxy-D-ribofuranose 1-phosphate, 5-O-phosphono-alpha-D-ribofuranosyl diphosphate, alpha-D-ribose 1-phosphate.
alpha-D-ribose 1-phosphate reacts with 9H-xanthine, adenine, hypoxanthine.
carbon dioxide reacts with 5-amino-1-(5-phospho-D-ribosyl)imidazole.
adenine reacts with 2-deoxy-D-ribofuranose 1-phosphate, 5-O-phosphono-alpha-D-ribofuranosyl diphosphate.
ADP reacts with 6-methylthioinosine, GDP, SAICAR, dGDP.
L-aspartic acid reacts with 5-amino-1-(5-phospho-D-ribosyl)imidazole-4-carboxylic acid, IMP.
5-O-phosphono-alpha-D-ribofuranosyl diphosphate reacts with 5-aminoimidazole-4-carboxamide, 9H-xanthine, L-glutamine, hypoxanthine, purine-6-thiol.
Each of IMP, guanosine 5'-monophosphate reacts with diphosphate(4-).
2'-deoxyadenosine reacts with phosphate(3-), phosphoric acid.
hypoxanthine reacts with 2-deoxy-D-ribofuranose 1-phosphate.
fumaric acid reacts with AICA ribonucleotide.
SAICAR reacts with phosphoric acid.
diphosphate(4-) reacts with 5-phospho-beta-D-ribosylamine, AICA ribonucleotide.
phosphate(3-) reacts with 2'-deoxyinosine.
5-formamido-1-(5-phospho-D-ribosyl)imidazole-4-carboxamide reacts with 5,6,7,8-tetrahydrofolic acid.
SLC28A2 controls transport of the chemical purine-6-thiol; sodium(1+) [PMID 9435697, 9647364, 10455109, 16265592, 16530731, 17412768 and 4 more].
SLC28A3 controls transport of the chemical purine-6-thiol; sodium(1+) [PMID 9647364, 11032837, 16265592, 16530731, 17412768, 17996297 and 3 more].
SLC29A1 controls transport of the chemical purine-6-thiol, sodium(1+).
SLC29A2 controls transport of the chemical purine-6-thiol.
Found in complexes with one another: GUCY1A2, GUCY1B1 [PMID 1683630, 2466984, 14681455, 23505436].
Found in complexes with one another: RRM1, RRM2 [PMID 14681455, 18997010, 24600515].